Reaction: (R)-lactate (MNXM1371362) + 2 Ferricytochrome c (MNXM731967) = pyruvate (MNXM23) + 2 Ferrocytochrome (MNXM5750)
Not balanced or not checked.
Compounds:
- (R)-lactate (MNXM1371362; chebi:16004), C3H5O3, charge -1, SMILES C[C@@H](O)C(=O)[O-]
- Ferricytochrome c (MNXM731967; biggM:ficytc)
- pyruvate (MNXM23; chebi:15361), C3H3O3, charge -1, SMILES CC(=O)C(=O)[O-]
- Ferrocytochrome (MNXM5750; hmdb:HMDB0012947), C33H32FeN4O4, charge 2, SMILES C=CC1=C2C=C3C(C)=C(C)C4=[N+]3[Fe]35N6C(=C4)C(C)=C(CCC(=O)O)C6=CC4=[N+]3C(=CC(=C1C)N25)C(C)=C4CCC(=O)O

The same reaction in each source database:
- BiGG: 2 Ferrocytochrome c C42H53FeN8O6S2 + 2 H+ + Pyruvate = 2 Ferricytochrome c C42H52FeN8O6S2 + D-Lactate
- BiGG: 2 Ferrocytochrome c C42H53FeN8O6S2 + Pyruvate = 2 Ferricytochrome c C42H52FeN8O6S2 + D-Lactate

Names: D-lactate dehydrogenase (cytochrome); D lactate dehydrogenase mitochondrial

Source identifiers: BiGG D_LACDHm, BiGG D_LACDm
MetaNetX MNXR97836
